A compound

Properties:
* Formula: C84H154N2O37P2
* Exact mass: 1844.9706
* Mol weight: 1846.06

Reactions:
* 3-Deoxy-D-manno-octulosonyl-lipid IV(A) + CMP-3-deoxy-D-manno-octulosonate <=> this compound + CMP (R05074, EC 2.4.99.13)
* Dodecanoyl-[acyl-carrier protein] + this compound <=> Lauroyl-KDO2-lipid IV(A) + Acyl-carrier protein (R05146, EC 2.3.1.241)
* this compound + CMP-3-deoxy-D-manno-octulosonate <=> alpha-Kdo-(2->8)-alpha-Kdo-(2->4)-alpha-Kdo-(2->6)-lipid IVA + CMP (R09763, EC 2.4.99.14)
* Undecaprenyl phosphate alpha-L-Ara4N + this compound <=> alpha-Kdo-(2->4)-alpha-Kdo-(2->6)-[4-P-L-Ara4N]-lipid IVA + di-trans,poly-cis-Undecaprenyl phosphate (R09774, EC 2.4.2.43)
* Hexadecenoyl-[acyl-carrier protein] + this compound <=> (9Z)-Hexadec-9-enoyl-KDO2-lipid IV(A) + Acyl-carrier protein (R10906, EC 2.3.1.242)
* Phosphatidylethanolamine + this compound <=> 1,2-Diacyl-sn-glycerol + PEtN-KDO2-lipid IV(A) (R11205, EC 2.7.8.42)

Pathways:
* Lipopolysaccharide biosynthesis (map00540)
* Metabolic pathways (map01100)

Modules:
* KDO2-lipid A biosynthesis, Raetz pathway, LpxL-LpxM type (M00060)

Classification:
* Lipids > SL  Saccharolipids > SL02 Acylaminosugar glycans

This compound is KDO2-lipid IVA.
KEGG compound C06025
Also called: Di[3-deoxy-D-manno-octulosonyl]-lipid IV(A); KDO2-lipid IV(A); alpha-Kdo-(2->4)-alpha-Kdo-(2->6)-[lipid IVA]

Comment:
* Same as: G11160

Cross-references:
* PubChem: 8297
* LIPIDMAPS: LMSL02000003
* NIKKAJI: J2.760.959G
